A compound

Properties
- Formula: C7H8O2
- Exact mass: 124.0524
- Mol weight: 124.14

Reactions
- 3-Cresol + Oxygen + NADPH + H+ <=> this compound + NADP+ + H2O (R03566, EC 1.14.13.7)
- o-Cresol + Oxygen + NADH + H+ <=> this compound + NAD+ + H2O (R03608, EC 1.14.13.243)
- Toluene-cis-dihydrodiol + NAD+ <=> this compound + NADH + H+ (R04088, EC 1.3.1.19)
- this compound + Oxygen <=> 2-Hydroxy-6-keto-2,4-heptadienoate (R04089, EC 1.13.11.2, 1.13.11.-)
- 1,6-Dihydroxy-5-methylcyclohexa-2,4-dienecarboxylate + NAD+ <=> this compound + CO2 + NADH + H+ (R05309, EC 1.3.1.-)
- 1,2-Dihydroxy-6-methylcyclohexa-3,5-dienecarboxylate + NAD+ <=> this compound + NADH + CO2 + H+ (R05314, EC 1.3.1.68)
- 3-Methylsalicylate + Oxygen + NADH + H+ <=> this compound + NAD+ + CO2 + H2O (R06915, EC 1.14.13.1)

Pathways
- Xylene degradation (map00622)
- Toluene degradation (map00623)
- Naphthalene degradation (map00626)
- Metabolic pathways (map01100)
- Microbial metabolism in diverse environments (map01120)
- Degradation of aromatic compounds (map01220)

Modules
- Benzene/toluene degradation, benzene => catechol / toluene => this compound (M00547)
- Benzoate degradation, benzoate => catechol / methylbenzoate => methylcatechol (M00551)

Name of this compound: 2,3-Dihydroxytoluene
KEGG compound C02923
Also called: 3-Methylcatechol

Cross-references
- CAS: 488-17-5
- PubChem: 5846
- PDB-CCD: MBD[PDBj]
- NIKKAJI: J46.544E
